# FOXF2
Type: protein
Organism: Homo sapiens
Identifier: Q12947
Protein name: Forkhead box protein F2

Targets:
1. FOXF2 up-regulates the activity of TBP by binding. PMID 9722567
2. FOXF2 increases the expression of IRF2BPL by transcriptional regulation. PMID 29374064